Curated chemical-gene interactions, Comparative Toxicogenomics Database
Organism: organism not stated

Interactions in context:
- the compound inhibits the reaction [ABCG2 protein results in increased export of Mitoxantrone] (PMID 27417255)

Compound: 3-(4-chloro-3-nitrolphenyl)-1,2,3-oxadiazolium-5-olate (MeSH C524256)
